OptFlux repository model iAK692: Fe3+ exchange
Organism: an organism that the file does not name
2 reactions.

1. Iron (III) transport via diffusion (extracellular to periplasm) (FE3tex)
   Fe3+ [cytosol] => Fe3+ [extra_organism]

Boundary reactions, extra_organism, leaves the system: Fe3+.